3-phenylpropionyl-CoA (cpd24551) in ModelSEED biochemistry

formula C30H40N7O17P3S, charge -4, mass 899.0; SMILES CC(C)(COP(=O)([O-])OP(=O)([O-])OC[C@H]1O[C@@H](n2cnc3c(N)ncnc32)[C@H](O)[C@@H]1OP(=O)([O-])[O-])[C@@H](O)C(=O)NCCC(=O)NCCSC(=O)CCc1ccccc1; InChIKey HYSDRCZPYSOWME-FUEUKBNZSA-J

Synonyms: 3-phenylpropanoyl-CoA; 3-phenylpropionyl-CoA(4-); 3-phenylpropionyl-coenzyme A(4-); dihydrocinnamoyl-CoA; dihydrocinnamoyl-CoA(4-); dihydrocinnamoyl-coenzyme A(4-)

MetaCyc CPD-503; ChEBI 85676

Formed in:
- ATP + CoA + Phenylpropanoate <=> PPi + AMP + 3-phenylpropionyl-CoA (rxn20688)
Consumed in:
- 3-phenylpropionyl-CoA <=> 2 H+ + Cinnamoyl-CoAs (rxn20689)
- 3 H+ + 3 Malonyl-CoA + 3-phenylpropionyl-CoA => 4 CoA + 4 CO2 + Dihydropinosylvin (rxn24328)
- Acceptor + 3-phenylpropionyl-CoA <=> Cinnamoyl-CoAs + Donor-H2 (rxn44817)
- Glycine + 3-phenylpropionyl-CoA <=> CoA + H+ + 2-(3-phenylpropanamido)acetate (rxn47624)
- Acceptor + 3-phenylpropionyl-CoA <=> Cinnamoyl-CoA + Donor-H2 (rxn60704)